MNXR171197: luteothin monooxygenase

Reaction: 4 oxidized [2Fe-2S]-[ferredoxin] + aureothin + 3 H2O = 4 reduced [2Fe-2S]-[ferredoxin] + 2 O2 + luteothin
Not balanced or not checked.
Compounds:
- oxidized [2Fe-2S]-[ferredoxin] (MNXM1089881; rheaG:10000)
- aureothin (MNXM735985; chebi:80024), C22H23NO6, charge 0, SMILES COC1=C(C)C(=O)C(C)=C([C@H]2C/C(=C/C(C)=C/C3=CC=C([N+](=O)[O-])C=C3)CO2)O1
- H2O (WATER; mnx:WATER), H2O, charge 0, SMILES [H]O[H]
- reduced [2Fe-2S]-[ferredoxin] (MNXM1089882; rheaG:10001)
- O2 (MNXM735438; chebi:15379), O2, charge 0, SMILES O=O
- luteothin (MNXM746882; chebi:142840), C22H25NO5, charge 0, SMILES COC1=C(C)C(=O)C(C)=C(CC/C(C)=C/C(C)=C/C2=CC=C([N+](=O)[O-])C=C2)O1
EC numbers: 1.14.15.37 (luteothin monooxygenase)

The same reaction in each source database:
- Rhea 58824: luteothin + 4 reduced [2Fe-2S]-[ferredoxin] + 2 O2 + 4 H(+) = aureothin + 4 oxidized [2Fe-2S]-[ferredoxin] + 3 H2O
